formaldehyde oxidation (BRENDA pathway; reactions matched in BKMS-react)

- alcohol dehydrogenase (EC 1.1.1.1) [Homo sapiens ADH1A, ADH1B, ADH1C, ADH6, ADH7, ADH5; Mus musculus Adh1, Adh7, Adh5; Saccharomyces cerevisiae S288C ADH1, ADH2, ADH3, ADH4, ADH5, SFA1; Escherichia coli K-12 yiaY, adhE, adhP, eutG, frmA; Arabidopsis thaliana ADH1, At1g22430, At1g22440, At1g32780, At1g64710, At4g22110, At5g24760, At5g42250, ADH2]; S-(hydroxymethyl)glutathione dehydrogenase (EC 1.1.1.284) [Homo sapiens ADH5; Mus musculus Adh5; Saccharomyces cerevisiae S288C SFA1; Escherichia coli K-12 frmA; Arabidopsis thaliana ADH2]: S-(hydroxymethyl)glutathione + NADP+ = S-formylglutathione + NADPH + H+
   note: natural substrates
   ids: KEGG R07140; MetaCyc RXN-2962; SABIO-RK 8621; BRENDA BR48484
- S-(hydroxymethyl)glutathione synthase (EC 4.4.1.22); S-(hydroxymethyl)glutathione dehydrogenase (EC 1.1.1.284) [Homo sapiens ADH5; Mus musculus Adh5; Saccharomyces cerevisiae S288C SFA1; Escherichia coli K-12 frmA; Arabidopsis thaliana ADH2]: S-(hydroxymethyl)glutathione = glutathione + formaldehyde
   note: spontaneous   This reaction is accelerated by enzyme ec 4.4.1.22.; natural substrates
   ids: KEGG R06982; MetaCyc RXN-2961; SABIO-RK 7488; BRENDA BR48540
- methylumbelliferyl-acetate deacetylase (EC 3.1.1.56) [Homo sapiens CES1, CES2, ESD]; S-formylglutathione hydrolase (EC 3.1.2.12) [Homo sapiens ESD; Mus musculus Esd; Saccharomyces cerevisiae S288C YJL068C; Escherichia coli K-12 frmB, yeiG; Arabidopsis thaliana SFGH]; hydroxyacylglutathione hydrolase (EC 3.1.2.6) [Homo sapiens HAGH; Mus musculus Hagh; Saccharomyces cerevisiae S288C GLO2, GLO4; Escherichia coli K-12 gloC, gloB; Arabidopsis thaliana GLX2-2, GLX2-4, GLX2-1, At2g31350]: S-formylglutathione + H2O = glutathione + formate
   note: natural substrates
   ids: KEGG R00527; MetaCyc S-FORMYLGLUTATHIONE-HYDROLASE-RXN; SABIO-RK 945; BRENDA BR10672
Gene names in square brackets are Swiss-Prot proteins with that EC number.